MNXR100527: H7 phosphoethanolaminyl transferase, endoplasmic reticulum

Reaction: phosphatidylethanolamine + (phosphoethanolaminyl-dimannosyl),(phosphoethanolaminyl)-mannosyl-glucosaminyl-acylphosphatidylinositol (H7) = Glycophosphatidylinositol (GPI) anchor precursor (3-(phosphoethanolaminyl-mannosyl)-glucosaminyl-acylphosphatidylinositol) (H8) + Diacylglycerol (homo sapiens)
Not balanced or not checked.

The same reaction in each source database:
- BiGG H7ET2er (H7 phosphoethanolaminyl transferase, endoplasmic reticulum): Diacylglycerol (homo sapiens) + Glycophosphatidylinositol (GPI) anchor precursor (3-(phosphoethanolaminyl-mannosyl)-glucosaminyl-acylphosphatidylinositol) (H8) = (phosphoethanolaminyl-dimannosyl),(phosphoethanolaminyl)-mannosyl-glucosaminyl-acylphosphatidylinositol (H7) + Phosphatidylethanolamine (homo sapiens)
